EC 3.2.1.151: xyloglucan-specific endo-beta-1,4-glucanase (BRENDA) (part 1 of 5)
Reaction: xyloglucan + H2O = xyloglucan oligosaccharides
Class: Hydrolases > Glycosylases > Glycosidases, i.e. enzymes that hydrolyse O- and S-glycosyl compounds
Synonyms: AtXTH31, AtXTH32, BlXG12, CaXTH1, Cel74A, endo-beta 1,4 xyloglucan hydrolase, endo-beta-1,4-(xylo)glucan hydrolase, endo-xyloglucanase, endoxyloglucanase, family GH16 xyloglucan endo-transglycosylase, GH12 xyloglucanase, GH16 xyloglucan hydrolase, GT77, LeXTH1, More, Mt-XTH1, NXG1, oligoxyloglucan hydrolase, SaGH74A, SaGH74B, SIXTH5, TmNXG1, TXy, XcXGHA, XEG, XEG12A, XEG5, XEG5A, XEG74, XegA, XEH, XET, XG 25, XG 70, XG A, XG-ase, XG12, XG44, XG5, XGH74, XH, XTH, XTH1, XTH2, XTH3, XTH4, xyloglucan endo-beta-1,4-glucanase, xyloglucan endohydrolase, xyloglucan endotransglucosylase/hydrolase, xyloglucan endotransglucosylase/hydrolase 3, xyloglucan endotransglucosylase/hydrolase protein 31, xyloglucan endotransglucosylase/hydrolase protein 32, xyloglucan endotransglucosylase/hydrolases, xyloglucan endotransglycosylase/hydrolase, xyloglucan-specific beta-(1,4)-glucanase, xyloglucan-specific endo 1,4-beta-glucanase, xyloglucan-specific endo-1,4beta-glucanase, xyloglucan-specific endo-beta-1,4-glucanase, xyloglucan-specific family 12 hydrolase, xyloglucanase, xyloglucanase 1, xyloglucanase A, xyloglucanendohydrolase, xyloglycan hydrolase
BRENDA pathways: cellulose degradation
KEGG pathways: Starch and sucrose metabolism
MetaCyc pathways: xyloglucan degradation II (exoglucanase)

Hasper, A.A.; Dekkers, E.; Van Mil, M.; Van de Vondervoort, P.J.I.; De Graaff, L.H. EglC, a new endoglucanase from Aspergillus niger with major activity towards xyloglucan (2002), Appl. Environ. Microbiol., 68, 1556-1560.
Organisms: Aspergillus niger
Protein: eglC (Q8TFP1)
Natural substrates and products: involved in plant cell wall polysaccharide degradation; xyloglucan + H2O -> xyloglucan oligosaccharides
Substrates and products: azo-cellulose + H2O -> azo-cellulose oligosaccharides; beta-glucan + H2O -> beta-glucan oligosaccharides; no substrate: xylan; xyloglucan + H2O -> xyloglucan oligosaccharides (best substrate)
Specific activity: 19 µmol/min/mg (substrate: xyloglucan)
Molecular weight: 90500 Da (calculated from amino acid sequence)
pH optimum: 4.5
pI: 4.1 (calculated from amino acid sequence)
Thermal stability: 30 °C (10% loss of activity after 145h at pH 4.5); 55 °C (80% loss of activity after 145h and 50% loss of activity after 48h at pH 4.5)

Matsumoto, T.; Sakai, F.; Hayashi, T. A xyloglucan-specific endo-1,4-beta-glucanase isolated from auxin-treated pea stems (1997), Plant Physiol., 114, 661-667.
Organisms: Pisum sativum
Protein: auxin-treated pea, var. Alaska
Natural substrates and products: xyloglucan + H2O -> xyloglucan oligosaccharides
Substrates and products: no substrate: swollen cellulose; no substrate: (1--3,1--4)-beta-glucan; no substrate: carboxymethylcellulose; xyloglucan + H2O -> xyloglucan oligosaccharides (specifically cleaves the 1,4-beta-glucosyl linkages of the xyloglucan backbone to yield mainly nona- and heptasaccharides; product: mainly nona- and heptasaccharides)
KM: 0.64 mM for xyloglucan (pH 6.2, 35°C)
Specific activity: 1.294 µmol/min/mg
Source tissue: stem
Molecular weight: 70000 Da (gel filtration); 77000 Da (SDS-PAGE)
pH optimum: 6.2
pH range: 4.5-8 (active between pH 4.5 and pH 8)
Temperature optimum: 35 °C
pI: 8.1 (pH gradient 6-9)
Purification: homogeneity

Kaku, T.; Tabuchi, A.; Wakabayashi, K.; Kamisaka, S.; Hoson, T. Action of xyloglucan hydrolase within the native cell wall architecture and its effect on cell wall extensibility in azuki bean epicotyls (2002), Plant Cell Physiol., 43, 21-26.
Organisms: Vigna angularis
Protein: azuki bean, Ohwi et Ohashi cv. Takara
Natural substrates and products: increases the capacity of the cell wall to extend; xyloglucan + H2O -> xyloglucan oligosaccharides
Substrates and products: xyloglucan + H2O -> xyloglucan oligosaccharides (decreases the weight-average molecular weight of xyloglucans)
Source tissue: epidermis

Tabuchi, A.; Kamisaka, S.; Hoson, T. Purification of xyloglucan hydrolase/endotransferase from cell walls of azuki bean epicotyls (1997), Plant Cell Physiol., 38, 653-658.
Organisms: Vigna angularis
Protein: azuki bean, Ohwi et Ohashi cv. Takara
Natural substrates and products: xyloglucan + H2O -> xyloglucan oligosaccharides
Substrates and products: no substrate: (1--3,1--4)-beta-glucan; no substrate: carboxymethylcellulose; no substrate: hydroxyethyl cellulose; xyloglucan + H2O -> xyloglucan oligosaccharides (enzyme has hardly any effect on xyloglucans of less than 60 kDa; product: products are fragments of about 50 kDa, no production of any oligo- or monosaccharides)
KM: 1 mM for xyloglucan (xyloglucans of 54 kDA, pH 6)
Source tissue: epicotyl
Molecular weight: 32000 Da (SDS-PAGE)

Rejon-Palomares, A.; Garcia-Garrido, J.M.; Ocampo, J.A.; Garcia-Romera, I. Presence of xyloglucan-hydrolyzing glucanases (xyloglucanases) in arbuscular mycorrhizal symbiosis (1996), Symbiosis, 21, 249-261.
Organisms: Allium cepa, Funneliformis mosseae, Glycine max, Lactuca sativa
Protein: onion [Allium cepa]; soybean [Glycine max]; lettuce [Lactuca sativa]
Natural substrates and products: xyloglucan + H2O -> xyloglucan oligosaccharides [Glycine max, Lactuca sativa, Allium cepa, Funneliformis mosseae]
Source tissue: mycelium [Funneliformis mosseae]; root [Glycine max, Lactuca sativa, Allium cepa]; spore [Funneliformis mosseae]
pH optimum: 5 (2 pH optima: pH 5 and pH 8) [Glycine max, Lactuca sativa, Allium cepa]; 8 (2 pH optima: pH 5 and pH 8) [Glycine max, Lactuca sativa, Allium cepa]
pH range: 3-9 (2 pH optima: pH 5 and pH 8, activity declines at pH 3,4,6,7, and 9) [Glycine max, Lactuca sativa, Allium cepa]
Temperature optimum: 37-50 °C [Glycine max, Lactuca sativa, Allium cepa]

Matsumoto, T.; Takeda, T.; Sakai, F.; Hayashi, T. Purification of xyloglucanase from auxin-treated pea stems (1996), Wood Res., 83, 21-22.
Organisms: Pisum sativum
Protein: pea
Source tissue: stem
Molecular weight: 70000 Da (gel filtration); 77000 Da (SDS-PAGE)
pI: 8 (PI over 8)

Farkas, V.; Sulova, Z.; Stratilova, E.; Hanna, R.; Maclachlan, G. Cleavage of xyloglucan by nasturtium seed xyloglucanase and transglycosylation to xyloglucan subunit oligosaccharides (1992), Arch. Biochem. Biophys., 298, 365-370.
Organisms: Tamarindus indica
Protein: L. var. Climbing Giants, nasturtium
Substrates and products: no substrate: carboxymethylcellulose
Molecular weight: 13000 Da (gel filtration)
pI: 5

Maclachlan, G.; Brady, C. Endo-1,4-[beta]-glucanase, xyloglucanase, and xyloglucan endo-transglycosylase activities versus potential substrates in ripening tomatoes (1994), Plant Physiol., 105, 965-974.
Organisms: Solanum lycopersicum
Protein: var. 83-G-38
Natural substrates and products: involved in tissue softening of ripening fruits; xyloglucan + H2O -> xyloglucan oligosaccharides
Substrates and products: xyloglucan + H2O -> xyloglucan oligosaccharides (decreases the weight-average molecular weight of xyloglucans)
Source tissue: fruit (activity is highest at early stages of development)

Tabuchi, A.; Mori, H.; Kamisaka, S.; Hoson, T. A new type of endo-xyloglucan transferase devoted to xyloglucan hydrolysis in the cell wall of azuki bean epicotyls (2001), Plant Cell Physiol., 42, 154-161.
Organisms: Vigna angularis
Protein: azuki bean, Ohwi et Ohashi cv. Takara
Natural substrates and products: xyloglucan + H2O -> xyloglucan oligosaccharides
Substrates and products: xyloglucan + H2O -> xyloglucan oligosaccharides (enzyme has no endo-type transglycosylation activity; product: products are fragments of 5 kDa, no production of oligo- or monosaccharides)
Source tissue: epicotyl
Molecular weight: 33000 Da (SDS-PAGE)
pH optimum: 5
Purification: homogeneity

Vincken, J.P.; Beldman, G.; Voragen, A.G. Substrate specificity of endoglucanases: what determines xyloglucanase activity? (1997), Carbohydr. Res., 298, 299-310.
Organisms: Trichoderma viride
Natural substrates and products: xyloglucan + H2O -> xyloglucan oligosaccharides
Substrates and products: arabinoxyloglucan + H2O -> arabinoxyloglucan oligosaccharides; carboxymethyl cellulose + H2O -> carboxymethyl cellulose oligosaccharides; fucoxyloglucan + H2O -> fucoxyloglucan oligosaccharides
Purification: endoI, endoIV and endoV

Grishutin, S.G.; Gusakov, A.V.; Markov, A.V.; Ustinov, B.B.; Semenova, M.V.; Sinitsyn, A.P. Specific xyloglucanases as a new class of polysaccharide-degrading enzymes (2004), Biochim. Biophys. Acta, 1674, 268-281.
Organisms: Aspergillus japonicus
Substrates and products: no activity with beta-glucan and carboxymethylcellulose; xyloglucan + H2O -> xyloglucan oligosaccharides (high specific activity towards tamarind xyloglucan; product: XXXG, XXLG and XLLG oligosaccharides)
KM: KM-value for xyloglucan is 0.67 mg/ml
kcat: 53 s-1 for xyloglucan
Subunits: x * 32000, SDS-PAGE
Molecular weight: 32000 Da (x * 32000, SDS-PAGE)
pH optimum: 5
pH range: 3.8-6.1 (more than 50% of maximal activity in the pH-range 3.8-6.1)
pI: 2.8 (isoelectrofocusing)
pH stability: 5 (40°C, stable for at least 24 h)
Thermal stability: 40 °C (pH 5.0, stable for at least 24 h); 50 °C (half-life: 24 h); 60 °C (28 h, 50% loss of activity)

Kaku, T.; Tabuchi, A.; Wakabayashi, K.; Hoson, T. Xyloglucan oligosaccharides cause cell wall loosening by enhancing xyloglucan endotransglucosylase/hydrolase activity in azuki bean epicotyls (2004), Plant Cell Physiol., 45, 77-82.
Organisms: Vigna angularis
Activators (+): oligosaccharides (xyloglucan oligosaccharides cause cell wall loosening by enhancing xyloglucan endotransglucosylase/hydrolase activity in azuki bean epicotyls)
Localisation: cell wall
Source tissue: epicotyl
Names used: xyloglucan endotransglucosylase/hydrolase

Yokoyama, R.; Rose, J.K.; Nishitani, K. A surprising diversity and abundance of xyloglucan endotransglucosylase/hydrolases in rice. Classification and expression analysis (2004), Plant Physiol., 134, 1088-1099.
Organisms: Oryza sativa
Names used: xyloglucan endotransglucosylase/hydrolases

Yaoi, K.; Nakai, T.; Kameda, Y.; Hiyoshi, A.; Mitsuishi, Y. Cloning and characterization of two xyloglucanases from Paenibacillus sp. strain KM21 (2005), Appl. Environ. Microbiol., 71, 7670-7678.
Organisms: Paenibacillus sp., Paenibacillus sp. KM21
Protein: xeg74 (Q3MUH7), xeg5 (Q3MUH8) [Paenibacillus sp., Paenibacillus sp. KM21]
Substrates and products: no activity towards Avicel, carboxymethylcellulose, barley beta-1,3/1,4-glucan or xylan [Paenibacillus sp., Paenibacillus sp. KM21]; XXXGXXXG + H2O -> XXX + XXXG + GXXXG [Paenibacillus sp., Paenibacillus sp. KM21]; XXXGXXXG + H2O -> 2 XXXG [Paenibacillus sp., Paenibacillus sp. KM21]; xyloglucan + H2O -> xyloglucan oligosaccharides (XEG5 randomly cleaves the xyloglucan main chain) [Paenibacillus sp., Paenibacillus sp. KM21]; xyloglucan + H2O -> xyloglucan oligosaccharides (XEG74 has dual endo-mode and exo-mode activities) [Paenibacillus sp., Paenibacillus sp. KM21]
KM: KM-value for xyloglucan is 1.2 mg/ml [Paenibacillus sp.]; KM-value for xyloglucan is 2.0 mg/ml [Paenibacillus sp.]
kcat: 3 s-1 for xyloglucan [Paenibacillus sp.]; 12.7 s-1 for xyloglucan [Paenibacillus sp.]; 77.6 s-1 for xyloglucan [Paenibacillus sp.]
Subunits: x * 105000, SDS-PAGE [Paenibacillus sp.]; x * 40000, SDS-PAGE [Paenibacillus sp.]
Molecular weight: 40000 Da (x * 40000, SDS-PAGE) [Paenibacillus sp.]; 105000 Da (x * 105000, SDS-PAGE) [Paenibacillus sp.]
pH optimum: 5.5-6.5 [Paenibacillus sp.]; 6-6.5 [Paenibacillus sp.]
Temperature optimum: 50-55 °C [Paenibacillus sp.]; 60-70 °C [Paenibacillus sp.]
pH stability: 5-7.5 (stable) [Paenibacillus sp.]; 5-8 (at 45°C, stable) [Paenibacillus sp.]
Thermal stability: 55 °C (stable up to) [Paenibacillus sp.]; 55 °C (10 min, less than 10% loss of activity) [Paenibacillus sp.]
Cloning: expression in Escherichia coli [Paenibacillus sp.]
Purification: recombinant [Paenibacillus sp.]
Names used: XEG5 [Paenibacillus sp.]; XEG74 [Paenibacillus sp.]; xyloglucan-specific endo-beta-1,4-glucanase [Paenibacillus sp.]

Yaoi, K.; Mitsuishi, Y. Purification, characterization, cDNA cloning, and expression of a xyloglucan endoglucanase from Geotrichum sp. M128 (2004), FEBS Lett., 560, 45-50.
Organisms: Geotrichum sp. M128
Substrates and products: GGXXXG + H2O -> Glc(beta1-4)Glc + XXXG; GXGXXXG + H2O -> GXG + XXXG; no activity with carboxymethylcellulose, Avicel and barley 1,3-1,4-beta-glucan. NO activity with GXXXG and XXXGG. Low activity with GGGX and XXXGX; XGXXXG + H2O -> XG + XXXG; XXGXXXG + H2O -> XXG + XXXG; XXXGXX + H2O -> XXXG + XX; XXXGXXX + H2O -> XXXG + XX; XXXXGXXXXG + H2O -> XXXXG; xyloglucan + H2O -> xyloglucan oligosaccharides (tamarind and pea xyloglucan. The enzyme has at least four subsites (-2 to -2) and specifically recognizes xylose branching at the +1 and +2 sites, branching at the -1 site decreases the activity)
Specific activity: 68 µmol/min/mg
Subunits: x * 80000, SDS-PAGE; x * 80500, MALDI-TOF
Molecular weight: 80000 Da (x * 80000, SDS-PAGE); 80500 Da (x * 80500, MALDI-TOF)
pH optimum: 5.5
Temperature optimum: 55 °C
pI: 4.8 (chromatofocusing)
pH stability: 5.5-8.5 (25°C, stable); 5.5-6.5 (45°C, stable)
Thermal stability: 50 °C (pH 5.5, 10 min, more than 90% of its activity is retained)
Cloning: expression in Escherichia coli
Names used: xyloglucan-specific endo-beta-1,4-glucanase

Maldonado-Mendoza, I.E.; Dewbre, G.R.; Blaylock, L.; Harrison, M.J. Expression of a xyloglucan endotransglucosylase/hydrolase gene, Mt-XTH1, from Medicago truncatula is induced systemically in mycorrhizal roots (2005), Gene, 345, 191-197.
Organisms: Medicago truncatula
Source tissue: root (the Mt-XTH1 promoter directs expression in cell throughout the root system with significantly higher levels of activity in mycorrhizal roots. Mt-XTH1 expression is elevated not only in the regions of the roots colonized by the fungus, but also at sites distal to the infected regions)
Names used: Mt-XTH1; xyloglucan endotransglucosylase/hydrolase

Vissenberg, K.; Fry, S.C.; Pauly, M.; Hoefte, H.; Verbelen, J. XTH acts at the microfibril-matrix interface during cell elongation (2005), J. Exp. Bot., 56, 673-683.
Organisms: Arabidopsis thaliana, Nicotiana tabacum
Natural substrates and products: xyloglucan + H2O -> xyloglucan oligosaccharides (xyloglucan endotransglucosylase/hydrolase proteins act at the microfibril-matrix interface during cell elongation) [Nicotiana tabacum, Arabidopsis thaliana]
Source tissue: plant epidermis [Nicotiana tabacum, Arabidopsis thaliana]; root hair (high enzyme action over all the length) [Nicotiana tabacum, Arabidopsis thaliana]
Names used: xyloglucan endotransglucosylase/hydrolase [Nicotiana tabacum, Arabidopsis thaliana]

Albert, M.; Werner, M.; Proksch, P.; Fry, S.C.; Kaldenhoff, R. The cell wall-modifying xyloglucan endotransglycosylase/hydrolase LeXTH1 is expressed during the defense reaction of tomato against the plant parasite Cuscuta reflexa (2004), Plant Biol., 6, 402-407.
Organisms: Solanum lycopersicum
Protein: the cell wall-modifying xyloglucan endotransglycosylase/hydrolase LeXTH1 is expressed during the defense reaction of tomato against the plant parasite Cuscuta reflexa
Names used: LeXTH1; xyloglucan endotransglycosylase/hydrolase

Saladie, M.; Rose, J.K.; Cosgrove, D.J.; Catala, C. Characterization of a new xyloglucan endotransglucosylase/hydrolase (XTH) from ripening tomato fruit and implications for the diverse modes of enzymic action (2006), Plant J., 47, 282-295.
Organisms: Solanum lycopersicum
Natural substrates and products: SIXTH5 has no detectable effect on the mechanical properties of the wall
Substrates and products: xyloglucan + H2O -> xyloglucan oligosaccharides (the enzyme depolymerizes xyloglucan more rapidly in the presence than in the absence of xyloglucan oligosaccharides, indicative of a endotransglucosylase activity)
Cloning: expression in Pichia pastoris
Names used: SIXTH5; XTH; xyloglucan endotransglucosylase/hydrolase

Romo, S.; Jimenez, T.; Labrador, E.; Dopico, B. The gene for a xyloglucan endotransglucosylase/hydrolase from Cicer arietinum is strongly expressed in elongating tissues (2005), Plant Physiol. Biochem., 43, 169-176.
Organisms: Cicer arietinum
Natural substrates and products: the enzyme encoded by CaXTH1 is involved in the cell expansion process of Cicer arietinum
Source tissue: epicotyl; epidermal cell; internode (growing internodes of adult stem); vascular tissue
Names used: CaXTH1; xyloglucan endotransglucosylase/hydrolase

Strohmeier, M.; Hrmova, M.; Fischer, M.; Harvey, A.J.; Fincher, G.B.; Pleiss, J. Molecular modeling of family GH16 glycoside hydrolases: Potential roles for xyloglucan transglucosylases/hydrolases in cell wall modification in the poaceae (2004), Protein Sci., 13, 3200-3213.
Organisms: Populus tremula x Populus tremuloides

Cho, S.K.; Kim, J.E.; Park, J.A.; Eom, T.J.; Kim, W.T. Constitutive expression of abiotic stress-inducible hot pepper CaXTH3, which encodes a xyloglucan endotransglucosylase/hydrolase homolog, improves drought and salt tolerance in transgenic Arabidopsis plants (2006), FEBS Lett., 580, 3136-3144.
Organisms: Capsicum annuum
Protein: Q1W4A1 (isoform XTH3, induction by abiotic stress including drought, high salinity, and cold temperature as well as stress hormone ethylene)
Variants: transgenic expression in Arabidopsis thaliana leads to abnormal leaf morphology with twisting and bending along the edges. Leaves show increased numbers of small-sized cells, resulting in disordered, highly populated mesophyll cells in each dorsoventral layer containing a limited amount of starch. Transgenic plants display a markedly improved tolerance to severe water deficit, and to a lesser extent to high salinity in comparison with the wild-type plants
Cloning: expression in Arabidopsis thaliana
Application: agriculture (transgenic expression in Arabidopsis thaliana leads to abnormal leaf morphology with twisting and bending along the edges. Leaves show increased numbers of small-sized cells, resulting in disordered, highly populated mesophyll cells in each dorsoventral layer containing a limited amount of starch. Transgenic plants display a markedly improved tolerance to severe water deficit, and to a lesser extent to high salinity in comparison with the wild-type plants)
Names used: XTH3

Jimenez, T.; Martin, I.; Labrador, E.; Dopico, B. The immunolocation of a xyloglucan endotransglucosylase/hydrolase specific to elongating tissues in Cicer arietinum suggests a role in the elongation of vascular cells (2006), J. Exp. Bot., 57, 3979-3988.
Organisms: Cicer arietinum
Localisation: cell wall
Source tissue: epicotyl; expression pattern specific to growing tissues, mostly epicotyls and the upper growing internodes of adult stem; radicle; stem (upper growing internodes of adult stem)

Baumann, M.J.; Ekloef, J.M.; Michel, G.; Kallas, A.M.; Teeri, T.T.; Czjzek, M.; Brumer, H. Structural evidence for the evolution of xyloglucanase activity from xyloglucan endo-transglycosylases: Biological implications for cell wall metabolism (2007), Plant Cell, 19, 1947-1963.
Organisms: Tropaeolum majus
Protein: isoforms NXG1 and NXG2
Substrates and products: xyloglucan + H2O -> xyloglucan oligosaccharides
KM: 0.08 mM for xyloglucan (pH 4.8, isoform NXG1); 0.5 mM for xyloglucan (pH 4.8, isoform NXG1, transglycosylation of xyloglucan); 2 mM for xyloglucan (pH 4.8, mutant DELTAYNIIG of isoform NXG1, transglycosylation of xyloglucan)
kcat: 0.012 s-1 for xyloglucan (pH 4.8, mutant DELTAYNIIG of isoform NXG1, hydrolysis of xyloglucan); 0.013 s-1 for xyloglucan (pH 4.8, isoform NXG1, transglycosylation of xyloglucan); 0.015 s-1 for xyloglucan (pH 4.8, mutant DELTAYNIIG of isoform NXG1, transglycosylation of xyloglucan); 0.08 s-1 for xyloglucan (pH 4.8, isoform NXG1, hydrolysis of xyloglucan)
Variants: DELTAYNIIG (loop deletion variant of isoform NXG1, structurally similar to the strict endo-transglycolase from Populus tremula x Populus tremuloides. Mutant has a greatly increased transglycosylation:hydrolysis ratio)
pH optimum: 4.8 (both isoforms NXG1 and NXG2)
Crystal structure: isoforms NXG1 and NXG2, comparison with data from the strict endo-transglycolase from Populus tremula x Populus tremuloides

Divol, F.; Vilaine, F.; Thibivilliers, S.; Kusiak, C.; Sauge, M.H.; Dinant, S. Involvement of the xyloglucan endotransglycosylase/hydrolases encoded by celery XTH1 and Arabidopsis XTH33 in the phloem response to aphids (2007), Plant Cell Environ., 30, 187-201.
Organisms: Apium graveolens, Arabidopsis thaliana
Protein: isoform XTH33, monitoring of enzyme expression following infestation with Myzus persicae [Arabidopsis thaliana]
Natural substrates and products: enzyme is involved in protection of the plant against aphids [Arabidopsis thaliana]
Source tissue: phloem (systemical accumulation of xyloglucan endotransglycosylase/hydrolase transcripts following infestation with Myzus persicae. Induction is specific to phloem but not correlated with increase in enzyme activity in phloem) [Apium graveolens]
Variants: enzyme deletion mutant. Myzus persicae aphids settle preferentially on the mutant rather than on the wild-type. Ectopic expression of enzyme in the phloem is not sufficient to confer protection [Arabidopsis thaliana]

Nishikubo, N.; Awano, T.; Banasiak, A.; Bourquin, V.; Ibatullin, F.; Funada, R.; Brumer, H.; Teeri, T.T.; Hayashi, T.; Sundberg, B.; Mellerowicz, E.J. Xyloglucan endo-transglycosylase (XET) functions in gelatinous layers of tension wood fibers in poplar - A glimpse into the mechanism of the balancing act of trees (2007), Plant Cell Physiol., 48, 843-855.
Organisms: Populus sp.
Protein: poplar
Source tissue: xylem (several abundant XTH genes are generally up-regulated during tension formation, including XTH16-36, -21, -14 and -27, while others were suppressed such as XTH16-35. In mature gelatinous fibers, enzyme gene products are detected in the gelatinous layers while the enzyme's endo-transglycosylase activity is found in the adjacent S2 wall layer. Enzyme gene products and activity persist in mature gelatinous fibers for several years)

Van Sandt, V.S.; Suslov, D.; Verbelen, J.P.; Vissenberg, K. Xyloglucan endotransglucosylase activity loosens a plant cell wall (2007), Ann. Bot., 100, 1467-1473.
Organisms: Selaginella kraussiana
Protein: recombinant enzyme
Substrates and products: enzyme can act on isolated onion epidermis cell wall. Cell wall extension is significantly increased upon addition of enzyme to the isolated epidermis
Application: degradation (xyloglucan endotransglucosylase can act as a cell wall-loosening enzyme)

Master, E.R.; Zheng, Y.; Storms, R.; Tsang, A.; Powlowski, J. A xyloglucan-specific family 12 glycosyl hydrolase from Aspergillus niger: recombinant expression, purification and characterization (2008), Biochem. J., 411, 161-170.
Organisms: Aspergillus niger
Protein: xgeA (A1XP58)
Substrates and products: carboxymethyl curdlan + H2O -> carboxymethyl curdlan oligosaccharides (product: less than 2% of the activity with xyloglucan); carboxymethyl pachyman + H2O -> carboxymethyl pachyman oligosaccharides (product: less than 2% of the activity with xyloglucan); no substrate: carboxymethyl cellulose-4M, xylan from birch, beech or oat spelt, lichenan, laminarin, pullulan, galactomannan, glucomannan; xyloglucan + H2O -> xyloglucan oligosaccharides (substrate xyloglucan from tamarind seed, cleavage at unbranched glucose in the backbone)
KM: Km value for xyloglucan is 0.39 mg/ml at 50°C, pH 5.0
kcat: 34 s-1 for xyloglucan (50°C, pH 5.0)
Specific activity: 83 µmol/min/mg (50°C, pH 5.0)
Localisation: extracellular
Source tissue: culture fluid
Post-translational modification: no glycoprotein (N-glycosylation site at N32 is not glycosylated); proteolytic modification (sequence contains a signal peptide of 15 amino acids)
Subunits: x * 23300, calculated, mature protein, x * 32000, SDS-PAGE
Molecular weight: 23300 Da (x * 23300, calculated, mature protein, x * 32000, SDS-PAGE); 32000 Da (x * 23300, calculated, mature protein, x * 32000, SDS-PAGE)
pH optimum: 5
Temperature optimum: 50-60 °C
pI: 3.6 (calculated)
Cloning: expression in Aspergillus niger

Desmet, T.; Cantaert, T.; Gualfetti, P.; Nerinckx, W.; Gross, L.; Mitchinson, C.; Piens, K. An investigation of the substrate specificity of the xyloglucanase Cel74A from Hypocrea jecorina (2007), FEBS J., 274, 356-363.
Organisms: Trichoderma reesei
Substrates and products: beta-glucan + H2O -> beta-glucan oligosaccharides; carboxymethyl cellulose + H2O -> carboxymethyl cellulose oligosaccharides; Glcbeta(1-3)Glcbeta(1-3)Glc + H2O -> D-glucose + Glcbeta(1-3)Glc (product: 38% of the activity with Glcbeta(1-4)Glcbeta(1-4)Glcbeta(1-4)Glcbeta(1-4)Glc); Glcbeta(1-4)Glc(1-4)Glc + H2O -> D-glucose + Glcbeta(1-4)Glc (product: 32% of the activity with Glcbeta(1-4)Glcbeta(1-4)Glcbeta(1-4)Glcbeta(1-4)Glc); Glcbeta(1-4)Glc(1-4)Glcbeta(1-4)Glc + H2O -> Glcbeta(1-4)Glc (product: 76% of the activity with Glcbeta(1-4)Glcbeta(1-4)Glcbeta(1-4)Glcbeta(1-4)Glc); Glcbeta(1-4)Glc-2-chloro-4-nitrophenol + H2O -> D-glucose + 2-chloro-4-nitrophenyl-beta-D-glucoside (24% of the activity with Glcbeta(1-4)Glcbeta(1-4)Glcbeta(1-4)Glcbeta(1-4)Glc); Glcbeta(1-4)Glcbeta(1-3)Glc + H2O -> D-glucose + Glcbeta(1-3)Glc (product: 52% of the activity with Glcbeta(1-4)Glcbeta(1-4)Glcbeta(1-4)Glcbeta(1-4)Glc); Glcbeta(1-4)Glcbeta(1-4)Glc(1-4)Glc-2-chloro-4-nitrophenol + H2O -> Glcbeta(1-4)Glc(1-4)Glc + 2-chloro-4-nitrophenyl-beta-D-glucoside (product: 84% of the activity with Glcbeta(1-4)Glcbeta(1-4)Glcbeta(1-4)Glcbeta(1-4)Glc); Glcbeta(1-4)Glcbeta(1-4)Glc-2-chloro-4-nitrophenol + H2O -> Glcbeta(1-4)Glc + 2-chloro-4-nitrophenyl-beta-D-glucoside (product: 68% of the activity with Glcbeta(1-4)Glcbeta(1-4)Glcbeta(1-4)Glcbeta(1-4)Glc); Glcbeta(1-4)Glcbeta(1-4)Glcbeta(1-3)Glc + H2O -> Glcbeta(1-4)Glc + Glcbeta(1-3)Glc (product: 83% of the activity with Glcbeta(1-4)Glcbeta(1-4)Glcbeta(1-4)Glcbeta(1-4)Glc); Glcbeta(1-4)Glcbeta(1-4)Glcbeta(1-4)Glcbeta(1-4)Glc + H2O -> Glcbeta(1-4)Glcbeta(1-4)Glc + GG; hydroxyethyl cellulose + H2O -> hydroxyethyl cellulose oligosaccharides; laminarin + H2O -> laminarin oligosaccharides; phosphoric acid-swollen cellulose + H2O -> ?; XXXG + H2O -> XX + XG (X stands for a substituted glucose residue, G for an unsubstituted glucose residue; product: 270% of the activity with Glcbeta(1-4)Glcbeta(1-4)Glcbeta(1-4)Glcbeta(1-4)Glc); XXXGXXXG + H2O -> XX + XGXX + XG (X stands for a substituted glucose residue, G for an unsubstituted glucose residue; product: hydrolysis at both chain ends of substrate. 390% of the activity with Glcbeta(1-4)Glcbeta(1-4)Glcbeta(1-4)Glcbeta(1-4)Glc); xyloglucan + H2O -> xyloglucan oligosaccharides (hydrolysis at substituted glucose residues)
KM: Km values are 0.8 mg/ml for phosphoric acid-swollen cellulose, 1.3 mg/ml for carboxymethyl cellulose, 4.8 mg/ml for hydroxyethyl cellulose, 2.1 mg/ml for laminarin, 0.5 mg/ml for beta-glucan, 0.3 mg/ml for xyloglucan; 0.12 mM for XXXG (37°C, pH 5)
kcat: 7 s-1 for phosphoric acid-swollen cellulose (37°C, pH 5); 7.2 s-1 for XXXG (37°C, pH 5); 52 s-1 for carboxymethyl cellulose (37°C, pH 5); 138 s-1 for hydroxyethyl cellulose (37°C, pH 5); 193 s-1 for Laminarin (37°C, pH 5); 306 s-1 for beta-Glucan (37°C, pH 5); 805 s-1 for xyloglucan (37°C, pH 5)
pH optimum: 5
Temperature optimum: 60 °C
Names used: Cel74A

Ishida, T.; Yaoi, K.; Hiyoshi, A.; Igarashi, K.; Samejima, M. Substrate recognition by glycoside hydrolase family 74 xyloglucanase from the basidiomycete Phanerochaete chrysosporium (2007), FEBS J., 274, 5727-5736.
Organisms: Phanerodontia chrysosporium
Substrates and products: very low activity against carboxymethyl cellulose, phosphoric acid-swollen cellulose, avicel, glucomannan, galactomannan, and xylan; xyloglucan + H2O -> xyloglucan oligosaccharides (source of substrate: tamarind seed; product: hydrolysis of unbranched glucose residues. Enzyme initially produces oligosaccharides with a degree of polymerization of 16-18, which are slowly hydrolyzed to final products with a degree of polymerization of 7-9. The ratio of the oligosaccharides with 7-9 to 16-18 glucose units is additionally dependent upon the pH value)
KM: Km value is 0.25 mg/ml for enzyme with C-terminal carbohydrate binding module domain, and 0.28 mg/ml for enzyme without C-terminal carbohydratebinding module domain
kcat: 28.1 s-1 for xyloglucan (30°C, pH 5, enzyme with C-terminal carbohydrate binding module domain); 31.9 s-1 for xyloglucan (30°C, pH 5, enzyme without C-terminal carbohydrate binding module domain)
Post-translational modification: glycoprotein (possibly both N- and O-glycosylation)
Subunits: x * 80000, SDS-PAGE, enzyme without C-terminal carbohydratebinding module domain, x * 130000, SDS-PAGE, enzyme with C-terminal carbohydratebinding module domain
Molecular weight: 80000 Da (x * 80000, SDS-PAGE, enzyme without C-terminal carbohydratebinding module domain, x * 130000, SDS-PAGE, enzyme with C-terminal carbohydratebinding module domain); 130000 Da (x * 80000, SDS-PAGE, enzyme without C-terminal carbohydratebinding module domain, x * 130000, SDS-PAGE, enzyme with C-terminal carbohydratebinding module domain)
pH optimum: enzyme initially produces oligosaccharides with a degree of polymerization of 16-18, which are slowly hydrolyzed to final products with a degree of polymerization of 7-9. The ratio of the oligosaccharides with 7-9 to 16-18 glucose units is additionally dependent upon the pH value
Cloning: expression in Pichia pastoris, with and without the C-terminal carbohydratebinding module domain

Liu, Y.; Liu, D.; Zhang, H.; Gao, H.; Guo, X.; Wang, D.; Zhang, X.; Zhang, A. The alpha- and beta-expansin and xyloglucan endotransglucosylase/hydrolase gene families of wheat: molecular cloning, gene expression, and EST data mining (2007), Genomics, 90, 516-529.
Organisms: Triticum aestivum
Protein: Q56TP0, LOC606355 (Q56TP1), Q56TP2, Q56TP3, Q56TP4 (Q56TP0: isoform XTH4; LOC606355 (Q56TP1): isoform XTH4; Q56TP2: isoform XTH3; Q56TP3: isoform XTH2; Q56TP4: isoform XTH1)
Activators (+): epibrassinolide (induction in etiolated seedling); gibberellin a3 (induction in etiolated seedling); iodoacetic acid (induction in green seedling)
Source tissue: filament (elongating filament); internode (high expression in third internode); leaf (high expression in young leaf); seedling (high expression in green seedling); shoot (shoot of etiolated seedling)
Subunits: x * 31000, calculated; x * 31800, calculated; x * 32400, calculated
Molecular weight: 31000 Da (x * 31000, calculated); 31800 Da (x * 31800, calculated); 32400 Da (x * 32400, calculated)

Miedes, E.; Lorences, E.P. The implication of xyloglucan endotransglucosylase/hydrolase (XTHs) in tomato fruit infection by Penicillium expansum Link. A (2007), J. Agric. Food Chem., 55, 9021-9026.
Organisms: Solanum lycopersicum
Protein: enzyme activity during infection by Penicillium expansum Link decreases drastically after 24-48 h which results in changes in xyloglucan structure and may increase fruit softening and wall disassembly
Application: agriculture (enzyme activity during infection by Penicillium expansum Link decreases drastically after 24-48 h which results in changes in xyloglucan structure and may increase fruit softening and wall disassembly)